ZNF143 (zinc finger protein 143)
Homo sapiens, CollecTRI2

Regulator class: DNA-binding transcription factor
Content: signed links from curated resources and from text mining of abstracts (ExTRI2); counts in brackets are statements of an increase or a decrease

Activated targets (29):
- AKR1A1 (aldo-keto reductase family 1 member A1): ExTRI2; PMID 14667815
- ASAP3 (ArfGAP with SH3 domain, ankyrin repeat and PH domain 3): ExTRI2; PMID 31186064
- BUB1B (BUB1 mitotic checkpoint serine/threonine kinase B): ExTRI2, TRRUST, GEREDB (4 up, 0 down); PMID 17478512
- CD19 (CD19 molecule): ExTRI2; PMID 36138187
- CDC6 (cell division cycle 6): ExTRI2, NTNU Curated (3 up, 0 down); PMID 20860770, 32312832
- CDH2 (cadherin 2): ExTRI2; PMID 27449034
- EEFSEC (eukaryotic elongation factor, selenocysteine-tRNA specific): ExTRI2 (2 up, 0 down); PMID 9927285
- ESCO2 (establishment of sister chromatid cohesion N-acetyltransferase 2): ExTRI2, HTRI, TRRUST, DoRothEA_A; PMID 20116366
- FAM224A (family with sequence similarity 224 member A): ExTRI2; PMID 31186064
- FBXW7 (F-box and WD repeat domain containing 7): GEREDB; PMID 8277239
- GPX1 (glutathione peroxidase 1): ExTRI2 (3 up, 0 down); PMID 23152058
- GSK3B (glycogen synthase kinase 3 beta): ExTRI2; PMID 32601179
- IRF3 (interferon regulatory factor 3): ExTRI2, NTNU Curated (2 up, 0 down); PMID 11724783
- L1CAM (L1 cell adhesion molecule): ExTRI2; PMID 32601179
- MMACHC (metabolism of cobalamin associated C): ExTRI2; PMID 27349184
- MRPS11 (mitochondrial ribosomal protein S11): ExTRI2; PMID 15300802
- MYB (MYB proto-oncogene, transcription factor): ExTRI2; PMID 31186064
- NOS1 (nitric oxide synthase 1): ExTRI2; PMID 11960979
- PCYT1A (phosphate cytidylyltransferase 1A, choline): TRRUST; PMID 14702349
- RPTOR (regulatory associated protein of MTOR complex 1): ExTRI2; PMID 35988805
- SCARNA2 (small Cajal body-specific RNA 2): ExTRI2, GEREDB; PMID 19906720
- SKP2 (S-phase kinase associated protein 2): ExTRI2 (5 up, 0 down); PMID 21352097
- SNAI1 (snail family transcriptional repressor 1): ExTRI2; PMID 27449034
- SNAI2 (snail family transcriptional repressor 2): ExTRI2; PMID 27449034
- TCP1 (t-complex 1): GOA, SIGNOR, GEREDB (3 up, 0 down); PMID 10893243
- TFAM (transcription factor A, mitochondrial): ExTRI2; PMID 17707600, 35931086
- TPP1 (tripeptidyl peptidase 1): NTNU Curated (3 up, 0 down); PMID 1386897, 16648583, 8566747, 9566870, 19823669, 23870664
- VIM (vimentin): ExTRI2; PMID 27449034
- YAP1 (Yes1 associated transcriptional regulator): ExTRI2; PMID 37423952

Repressed targets (7):
- ZEB1 (zinc finger E-box binding homeobox 1): ExTRI2; PMID 24009065
- NOS2 (nitric oxide synthase 2): GEREDB; PMID 15763366
- CDH1 (cadherin 1): ExTRI2; PMID 24009065, 27449034
- TALDO1 (transaldolase 1): ExTRI2, TRRUST (4 up, 1 down); PMID 14702349
- CXCL8 (C-X-C motif chemokine ligand 8): ExTRI2 (0 up, 2 down); PMID 30933430
- ATF1 (activating transcription factor 1): ExTRI2; PMID 37158648
- PTGS2 (prostaglandin-endoperoxide synthase 2): GEREDB; PMID 15763366

Targets with no sign in the literature, given a positive sign by the database's default rules (14):
- BECN1 (beclin 1): ExTRI2; PMID 30935019
- EIF4A2 (eukaryotic translation initiation factor 4A2): ExTRI2; PMID 31088567
- FBXO9 (F-box protein 9): ExTRI2; PMID 35847937
- FEN1 (flap structure-specific endonuclease 1): ExTRI2, NTNU Curated; PMID 17297437
- HMOX1 (heme oxygenase 1): NTNU Curated; PMID 10713159, 21840992
- KPNA2 (karyopherin subunit alpha 2): ExTRI2; PMID 37423952
- NANOG (Nanog homeobox): NTNU Curated; PMID 18687992
- NUP62 (nucleoporin 62): ExTRI2; PMID 30935019
- PLK1 (polo like kinase 1): ExTRI2, NTNU Curated; PMID 20860770, 28192620
- RAD51 (RAD51 recombinase): ExTRI2; PMID 17297437, 21909943, 28192620
- SFTA3 (surfactant associated 3): ExTRI2; PMID 8979085
- TARBP2 (TARBP2 subunit of RISC loading complex): ExTRI2; PMID 31300274
- THAP11 (THAP domain containing 11): ExTRI2; PMID 23408857
- VAMP7 (vesicle associated membrane protein 7): ExTRI2, HTRI; PMID 14672948
